Sco-GEM: Biomass and maintenance functions
Organism: Streptomyces coelicolor A3(2)
2 reactions and 1 gene.
The model file names no subsystems; reactions are grouped by the subsystem or pathway that their identifiers have in BiGG, VMH, KEGG or MetaCyc, so a group may be only a fragment of its pathway.

- ATP + H2O => ADP + H+ + Phosphate in the cytoplasm. ATP maintenance requirement (EC 3.6.1.15, 3.6.1.3, 3.6.1.5), no gene assigned.
- ATP + H2O => ADP + H+ + Phosphate in the cytoplasm. nucleoside-triphosphatase (ATP) (EC 3.6.1.3), encoded by SCO0006.